spermine biosynthesis

Organism: Homo sapiens
Source: HumanCyc (Pathway Commons 12) ARGSPECAT-PWY

Steps in order:

Step 1. S-adenosyl-L-methionine + H+ → CO2 + S-adenosyl-L-methioninamine
Inputs: S-adenosyl-L-methionine + H+
Outputs: S-adenosyl-L-methioninamine + CO2
Takes place in: cytosol
Catalysed by: S-adenosylmethionine decarboxylase | SAMDC (AMD1) (EC 4.1.1.50)
Evidence (PubMed): 10574985, 10378277
Leads to: step 2

Step 2. spermidine + S-adenosyl-L-methioninamine → spermine + S-methyl-5'-thioadenosine + H+
Inputs: spermidine + S-adenosyl-L-methioninamine
Outputs: spermine + H+ + S-methyl-5'-thioadenosine
Takes place in: cytosol
Catalysed by: SPMSY | spermine synthase | SPMSY (SMS) (EC 2.5.1.22)
Where:
  S-methyl-5'-thioadenosine = 5'-S-methyl-5'-thioadenosine
  SPMSY = complex of 2 SPMSY (SMS)
Evidence (PubMed): 2730590

Members (3): AMD1, SMS, spermine synthase